# Epinephrine hydrochloride (JAN)
KEGG drug D00996
Also called: Adrenalin chloride (TN)

Properties
* Formula: C9H13NO3. HCl
* Exact mass: 219.0662
* Mol weight: 219.66

Efficacy
* Vasoconstrictor, Adrenergic receptor agonist

Targets
* ADRA1
* ADRA2
* ADRB

Pathways of the targets
* Calcium signaling pathway (hsa04020)
* cGMP-PKG signaling pathway (hsa04022)
* cAMP signaling pathway (hsa04024)
* Neuroactive ligand-receptor interaction (hsa04080)
* Adrenergic signaling in cardiomyocytes (hsa04261)
* Vascular smooth muscle contraction (hsa04270)
* Salivary secretion (hsa04970)

Metabolism
* Enzyme: COMT, MAO

Class
* Cardiovascular agent
* DG01703  Cardiotonic
* DG01699  Catecholamine cardiotonic
* DG01456  Adrenergic receptor agonist
* DG01951  Catecholamine adrenergic receptor agonist
* Metabolizing enzyme substrate
* DG01592  COMT substrate
* DG02917  MAO substrate

Classification
* Anatomical Therapeutic Chemical (ATC) classification > A ALIMENTARY TRACT AND METABOLISM > A01 STOMATOLOGICAL PREPARATIONS > A01A STOMATOLOGICAL PREPARATIONS > A01AD Other agents for local oral treatment > A01AD01 Epinephrine
* Anatomical Therapeutic Chemical (ATC) classification > B BLOOD AND BLOOD FORMING ORGANS > B02 ANTIHEMORRHAGICS > B02B VITAMIN K AND OTHER HEMOSTATICS > B02BC Local hemostatics > B02BC09 Epinephrine
* Anatomical Therapeutic Chemical (ATC) classification > C CARDIOVASCULAR SYSTEM > C01 CARDIAC THERAPY > C01C CARDIAC STIMULANTS EXCL. CARDIAC GLYCOSIDES > C01CA Adrenergic and dopaminergic agents > C01CA24 Epinephrine
* Anatomical Therapeutic Chemical (ATC) classification > R RESPIRATORY SYSTEM > R01 NASAL PREPARATIONS > R01A DECONGESTANTS AND OTHER NASAL PREPARATIONS FOR TOPICAL USE > R01AA Sympathomimetics, plain > R01AA14 Epinephrine
* Anatomical Therapeutic Chemical (ATC) classification > R RESPIRATORY SYSTEM > R03 DRUGS FOR OBSTRUCTIVE AIRWAY DISEASES > R03A ADRENERGICS, INHALANTS > R03AA Alpha- and beta-adrenoreceptor agonists > R03AA01 Epinephrine
* Anatomical Therapeutic Chemical (ATC) classification > S SENSORY ORGANS > S01 OPHTHALMOLOGICALS > S01E ANTIGLAUCOMA PREPARATIONS AND MIOTICS > S01EA Sympathomimetics in glaucoma therapy > S01EA01 Epinephrine
* Risk category of Japanese OTC drugs > Second-class OTC drugs > Inorganic and organic chemicals > Adrenaline (Epinephrine)
* Drug groups > Cardiovascular agent > DG01703  Cardiotonic > DG01699  Catecholamine cardiotonic > DG00013  Epinephrine
* Drug groups > Cardiovascular agent > DG01456  Adrenergic receptor agonist > DG00013  Epinephrine
* Drug groups > Cardiovascular agent > DG01951  Catecholamine adrenergic receptor agonist > DG00013  Epinephrine
* Drug groups > Metabolizing enzyme substrate > DG01592  COMT substrate > DG00013  Epinephrine
* Drug groups > Metabolizing enzyme substrate > DG02917  MAO substrate > DG00013  Epinephrine
* Target-based classification of drugs > G Protein-coupled receptors > Rhodopsin family > Adrenaline > ADRA1
* Target-based classification of drugs > G Protein-coupled receptors > Rhodopsin family > Adrenaline > ADRA2
* Target-based classification of drugs > G Protein-coupled receptors > Rhodopsin family > Adrenaline > ADRB
* Drug metabolizing enzymes and transporters [br08309.html] > Drug metabolizing enzymes

Comment
* Catecholamine derivative
* ATC code: A01AD01 B02BC09 C01CA24 R01AA14 R03AA01 S01EA01
* Chemical structure group: DG00013
* Product (DG00013): D00095<JP/US> D02149<US>
* Product (mixture): D11290<JP/US> D11569<US>

Cross-references
* CAS: 55-31-2
* PubChem: 7848059
* LigandBox: D00996
* NIKKAJI: J231.250F
